MNXR170024: reaction in the MetaNetX namespace

Reaction: reduced [NADPH--hemoprotein reductase] (MNXM1090405) + O2 (MNXM735438) + 17beta-hydroxy-3,19-dioxo-5alpha-androstanone (MNXM745137) = oxidized [NADPH--hemoprotein reductase] (MNXM1090406) + formate (MNXM39) + 17beta-hydroxy-3-oxo-19-nor-5alpha-androst-1-ene (MNXM745165) + H2O (WATER)
Not balanced or not checked.
Compounds:
- reduced [NADPH--hemoprotein reductase] (MNXM1090405; rheaG:11964)
- O2 (MNXM735438; chebi:15379), O2, charge 0, SMILES O=O
- 17beta-hydroxy-3,19-dioxo-5alpha-androstanone (MNXM745137; chebi:137032), C19H28O3, charge 0, SMILES C[C@]12CC[C@H]3[C@@H](CC[C@H]4CC(=O)CC[C@@]43C=O)[C@@H]1CC[C@@H]2O
- oxidized [NADPH--hemoprotein reductase] (MNXM1090406; rheaG:11965)
- formate (MNXM39; chebi:15740), CHO2, charge -1, SMILES [H]C(=O)[O-]
- 17beta-hydroxy-3-oxo-19-nor-5alpha-androst-1-ene (MNXM745165; chebi:137110), C18H26O2, charge 0, SMILES C[C@]12CC[C@@H]3C4=CCC(=O)C[C@@H]4CC[C@H]3[C@@H]1CC[C@@H]2O
- H2O (WATER; mnx:WATER), H2O, charge 0, SMILES [H]O[H]

The same reaction in each source database:
- Rhea 53276: 17beta-hydroxy-3,19-dioxo-5alpha-androstanone + reduced [NADPH--hemoprotein reductase] + O2 = 17beta-hydroxy-3-oxo-19-nor-5alpha-androst-1-ene + formate + oxidized [NADPH--hemoprotein reductase] + H2O + 2 H(+)
